# YieP regulon

Organism: Escherichia coli K-12 MG1655
Source: RegulonDB 14.5
Regulator type: transcription factor
Targets: 7 genes (2 activated, 5 repressed, 0 both)
Site symmetry: inverted-repeat

Regulated transcription units and genes:
- ykgE: ykgE, putative lactate utilization oxidoreductase YkgE
    repressor; weak evidence (high-throughput chip-exo evidence; high-throughput rna-seq evidence). PMID 30137486
- cusA: cusA, copper/silver export system RND permease
    repressor; weak evidence (high-throughput chip-exo evidence; high-throughput rna-seq evidence). PMID 30137486
- ybiX: ybiX, PKHD-type hydroxylase YbiX
    activator; weak evidence (high-throughput chip-exo evidence; high-throughput rna-seq evidence). PMID 30137486
- dauA: dauA, aerobic C4-dicarboxylate transporter DauA
    repressor; weak evidence (high-throughput chip-exo evidence; high-throughput rna-seq evidence). PMID 30137486
- yohJ: yohJ, putative 3-hydroxypropanoate export protein YohJ
    repressor; weak evidence (high-throughput chip-exo evidence; high-throughput rna-seq evidence). PMID 30137486
- rydC: rydC, small regulatory RNA RydC
    repressor; unrated evidence (beta-galactosidase reporter gene assay evidence; northern blot for expression pattern analysis evidence). PMID 38980083
- yieP: yieP, DNA-binding transcriptional dual regulator YieP
    activator; weak evidence (high-throughput chip-seq evidence; beta-galactosidase reporter gene assay evidence). PMID 38980083

Encoded by: yieP
Also called: YieP
Active forms: YieP
